Working model of PpSnRK1A regulating salt tolerance through the ABA signal transduction pathway and ROS mechanism
Overexpression of PpSnRK1α in tomato enhanced salt tolerance by regulating ABA signaling pathway and reactive oxygen metabolism. Wen-Ru Wang, et al. BMC Plant Biol. 2020;20:128. PMC7099830, F7

The working model of PpSnRK1α regulating salt tolerance through the ABA signal transduction pathway and ROS mechanism. In the current working model, PpSnRK1α-overexpression improves the transcription levels of SOD, POD, and CAT1 as well as SOD, POD and CAT activity, reduces ROS production in plant cells. PpSnRK1α is involved in the ABA signaling pathway by altering the transcription levels of ABA receptors (SlPYL4, SlPYL8), PP2C (SlPP2C37) and SlSnRK2s, and thereby leads to an increase in tolerance to salt stress in tomato. Additionally, PpSnRK1α-overexpression increases the expression of SlNAC022, which has been proved to participate in ABA signaling transcription
